Organism: Pseudomonas savastanoi pv. phaseolicola (strain 1448A / Race 6) (Pseudomonas syringae pv. phaseolicola (strain 1448A / Race 6))

Sub-pathway: heme O from protoheme
Step 1 of 1: Protoheme IX farnesyltransferase, gene cyoE (PSPPH_1214), UniProt Q48M92, EC 2.5.1.141
  heme b + (2E,6E)-farnesyl diphosphate + H2O = Fe(II)-heme o + diphosphate [RHEA:28070]
  Location: Cell inner membrane; Multi-pass membrane protein
  Evidence for the pathway: by sequence model

Pathway: heme O biosynthesis (porphyrin-containing compound metabolism) in Pseudomonas savastanoi pv. phaseolicola (strain 1448A / Race 6) (Pseudomonas syringae pv. phaseolicola (strain 1448A / Race 6)).
